poly-N-acetyllactosamine
Homo sapiens, Comparative Toxicogenomics Database, MeSH C037199

Interactions in context:
- CHST6 protein results in increased sulfation of poly-N-acetyllactosamine (PMID 12218059)
